A drug

Properties
Formula: C6472H10028N1728O2020S42
Exact mass: 145620.3358
Mol weight: 145710.04
Type: Peptide Monoclonal antibody
Sequence: (Heavy chain) QVQLQESGPG LVKPSGTLSL TCAVSGGSIS SSNWWSWVRQ PPGKGLEWIG EIYHSGSTNY NPSLKSRVTI SVDKSKNQFS LKLSSVTAAD TAVYYCARWT GRTDAFDIWG QGTMVTVSSA STKGPSVFPL APSSKSTSGG TAALGCLVKD YFPEPVTVSW NSGALTSGVH TFPAVLQSSG LYSLSSVVTV PSSSLGTQTY ICNVNHKPSN TKVDKKVEPK SCDKTHTCPP CPAPELLGGP SVFLFPPKPK DTLMISRTPE VTCVVVDVSH EDPEVKFNWY VDGVEVHNAK TKPREEQYNS TYRVVSVLTV LHQDWLNGKE YKCKVSNKAL PAPIEKTISK AKGQPREPQV YTLPPSRDEL TKNQVSLTCL VKGFYPSDIA VEWESNGQPE NNYKTTPPVL DSDGSFFLYS KLTVDKSRWQ QGNVFSCSVM HEALHNHYTQ KSLSLSPGK (Light chain) DVVMTQSPLS LPVTPGEPAS ISCRSSQSLL HSNGYNYLDW YLQKPGQSPQ LLIYLGSNRA SGVPDRFSGS GSGTDFTLKI SRVEAEDVGV YYCMQGTHWP LTFGQGTKVE IKRTVAAPSV FIFPPSDEQL KSGTASVVCL LNNFYPREAK VQWKVDNALQ SGNSQESVTE QDSKDSTYSL SSTLTLSKAD YEKHKVYACE VTHQGLSSPV TKSFNRGEC (Disulfide bridge: H22-H96, H146-H202, H263-H323, H369-H427, H228-H'228, H231-H'231, L23-L93, L139-L199, H222-L219)

Efficacy
Antineoplastic, Insulin-like growth factor 1 receptor antibody

Targets
IGF1R (CD221)

Pathways of the targets
Focal adhesion (hsa04510)
Adherens junction (hsa04520)
Pathways in cancer (hsa05200)

The drug described above: Ganitumab (USAN/INN)
KEGG drug D09908

Classification
Target-based classification of drugs > Protein kinases > Receptor tyrosine kinases (RTK) > INSR family > IGF1R (CD221)

Cross-references
CAS: 905703-97-1
PubChem: 124490615
